Ligand: LysoPA(0:0/18:1(9Z))
Organism: Homo sapiens

Receptors in cell-cell communication lists:
GPR35 (G protein-coupled receptor 35): listed by MetaLinksDB; metabolite activation